Possible Homo sapiens genes, matched automatically to the figure's text: FOLR1, SLC25A26, MTHFD2, MTHFD2L, MTFMT, FPGS, ALDH1L2, SHMT2, MTHFD1L, DLD, GLDC, SLC25A32, MTHFS, SLC46A1, SLC19A1, SHMT1, MTHFD1, DHFR, MTHFR, TYMS, FTCD, SMS, SRM, APIP, ENOPH1, ADI1, MTRR, MTR, GART, CHDH, ATIC, ALDH1L1, BHMT, BHMT2, ALDH7A1, MAT1A, MAT2A, MAT2B, AHCY, HEY, AHCYL2, CTH, AMD1

Caption: of 1-carbon (folate and methyl) metabolism. Enzymes are shown in grayed rectangle, with the exception of SAM-dependent methyltransferases, collectively represented as “MTases” in a white rectangle. Enzymes using or generating folates and/or methyl groups, as well as enzymes directly dependent on the metabolites of the methyl cycle are represented. GCS is the glycine cleavage system; through its sulfur (S), GLDC forms a bound intermediate with glycine, further cleaved into CH2-THF and NH3 by the activity of the other enzymes in the complex, with regenerated GLDC(-SH). HISD is the histidine degradation pathway, ultimately leading to the degradation of formimino-glutamate (Glu) to CH +-THF mediated by FTCD. The information about enzymes mediating each step was obtained from the KEGG. Based on published reviews and pathways from public databases (; ; ; ; ). Abbreviations: SAM = S-adenosylmethionine; GCS = glycine cleavage system; GLDC = Glycine decarboxylase; CH2-THF = 5,10-methylenetetrahydrofolate; GLDC = Glycine decarboxylase; CH +-THF = 5,10-methenyltetrahydrofolate; FTCD = Formimidoyltransferase cyclodeaminase; KEGG = Kyoto Encyclopedia of Genes and Genomes; DHFR = Dihydrofolate reductase; FPGS = folylpolyglutamate synthetase; (Glu)n-THF = polyglutamylated-THF; MTRUP = S-Methyl-5-thio-D-ribulose 1-phosphate; MTRP = S-Methyl-5-thio-D-ribose 1-phosphate; Mtap = S-methyl-5'-thioadenosine phosphorylase; MTA = methylthioadenosine; Apip = Apoptotic protease activating factor 1 (APAF1)-interacting protein; Enoph1 = Enolase-phosphatase 1; Sms = Spermine synthase; Srm = Spermidine synthase; fMet-tRNA = N-formylmethionine-tRNA; MTFMT = methionyl-tRNA formyltransferase; 10-CHO-THF = 10-formyltetrahydrofolate; MTHFR = Methylenetetrahydrofolate reductase; TYMS = Thymidylate synthase; DHF = dihydrofolate; GART = phosphoribosylglycinamide formyltransferase, phosphoribosylglycinamide synthetase, phosphoribosylaminoimidazole synthetase; ATIC = 5-aminoimidazole-4-carboxamide ribonucleotide formyltransferase/IMP cyclohydrolase; MTR = Methionine synthase; BHMT = Betaine-homocysteine S-methyltransferase; ALDH7A1 = aldehyde dehydrogenase 7 family member A1; Cth = Cystathionine gamma-lyase; CHDH = choline dehydrogenase; Gly = glycine; GCSH = glycine cleavage system protein H; AMT = aminomethyltransferase; DLD = dihydrolipoamide dehydrogenase; SH = thiol; HISD = histidine degradation pathway; THF = tetrahydrofolate; SAH = S-adenosylhomocysteine; MTHFS = Methenyltetrahydrofolate Synthetase; MTHFSL = 5-formyltetrahydrofolate cyclo-ligase; 5-CHO-THF = 5-formyl-THF; dTMP = deoxythymidine monophosphate; DFHR = dehydroflate reductase; ATP = adenosine triphosphate; CBS = Cystathionine beta synthase.
Paper: Methyl Metabolism and the Clock: An Ancient Story With New Perspectives. Jean-Michel Fustin. J Biol Rhythms. 2022 Jun;37(3):235-248. PMC9160962, F1
Pathway figure: Methyl Metabolism and the Clock: An Ancient Story With New Perspectives
